Reaction: dichlorochromopyrrolate,NADH:oxygen 2,5-oxidoreductase (dichloroarcyriaflavin A-forming)
KEGG reaction R09567

## Equation
3,4-Bis(7-chloroindol-3-yl)pyrrole-2,5-dicarboxylate + 4 Oxygen + 4 NADH + 4 H+ <=> Dichloroarcyriaflavin A + 2 CO2 + 6 H2O + 4 NAD+

## Compounds
* H2O (C00001, H2O)
* NAD+ (C00003, C21H28N7O14P2)
* NADH (C00004, C21H29N7O14P2)
* Oxygen (C00007, O2)
* CO2 (C00011, CO2)
* H+ (C00080, H)
* 3,4-Bis(7-chloroindol-3-yl)pyrrole-2,5-dicarboxylate (C19698, C22H13Cl2N3O4)
* Dichloroarcyriaflavin A (C19699, C20H9Cl2N3O2)

## Substrate-product pairs
* NAD+ / NADH (RC00001)
* 3,4-Bis(7-chloroindol-3-yl)pyrrole-2,5-dicarboxylate / Dichloroarcyriaflavin A (RC02569)

## Pathways
* Staurosporine biosynthesis (map00404)
* Metabolic pathways (map01100)
* Biosynthesis of secondary metabolites (map01110)

## Modules
* Rebeccamycin biosynthesis, tryptophan => rebeccamycin (M00789)

## Enzymes
* dichloroarcyriaflavin A synthase (EC 1.13.12.17)

## Orthologs
* flavin-dependent monooxygenase RebC (rebC, K19886)
* cytochrome P450 RebP (rebP, K19887)

## Cross-references
* RHEA: 27317
